9,12,15-(Z,Z,Z)-octadecatrien-6-ynoate (cpd23515) in ModelSEED biochemistry

formula C18H25O2, charge -1, mass 274.0; SMILES CC/C=C\C/C=C\C/C=C\CC#CCCCCC(=O)[O-]; InChIKey UXMMIMGEKFYPFK-PDBXOOCHSA-M

Synonyms: (9Z,12Z,15Z)-octadecatrien-6-ynoate; (9Z,12Z,15Z)-octadecatrien-6-ynoic acid; 9,12,15-(Z,Z,Z)-octadecatrien-6-ynoic acid; all-cis-9,12,15-octadecatrien-6-ynoate; all-cis-9,12,15-octadecatrien-6-ynoic acid; cis-9,12,15-octadecatrien-6-ynoate; cis-9,12,15-octadecatrien-6-ynoic acid; dicranin

MetaCyc CPD-12654

Formed in:
- O2 + Stearidonic acid + Donor-H2 <=> 2 H2O + Acceptor + 9,12,15-(Z,Z,Z)-octadecatrien-6-ynoate (rxn22049)
- H2O + NADP + 9-octadecenal => NADPH + 10 H+ + 9,12,15-(Z,Z,Z)-octadecatrien-6-ynoate (rxn36450, EC 1.2.1.5)
- H2O + NAD + 9-octadecenal => NADH + 10 H+ + 9,12,15-(Z,Z,Z)-octadecatrien-6-ynoate (rxn36451, EC 1.2.1.5)